SSC5D
Organism: Homo sapiens
Identifier: A1L4H1
Protein name: Soluble scavenger receptor cysteine-rich domain-containing protein SSC5D

Regulation collected from pathway and interaction resources:
Binding partners, no direction known: MED21 [HuRI, IntAct; PMID 25416956, 32296183]; NECAB2 [HuRI, IntAct; PMID 25416956, 32296183]; NUP62 [HuRI, IntAct; PMID 25416956, 32296183]; SEC23IP [HuRI, IntAct; PMID 25416956, 32296183]

Intercellular roles and location: ecm, intracellular, receptor, secreted, secreted receptor